PIGC, phosphatidylinositol glycan anchor biosynthesis, class C (Macaca mulatta)

Lipid-related gene in the LIPID MAPS Proteome Database (LMP014544). Gene ID 705657. UniProt F7FCE6.

Map Location: chromosome:1
KEGG pathways: Glycosylphosphatidylinositol(GPI)-anchor biosynthesis; Metabolic pathways
GO function: phosphatidylinositol N-acetylglucosaminyltransferase activity (IEA)
GO process: GPI anchor biosynthetic process (IEA)
GO component: glycosylphosphatidylinositol-N-acetylglucosaminyltransferase (GPI-GnT) complex (IEA); integral component of membrane (IEA)
Domains: Phosphatidylinositol N-acetylglucosaminyltransferase subunit C